MNXR158276: Palmitoyl Coenzyme A Hydrolase

Reaction: (9Z)-heptadecenoyl-CoA + H2O = (9Z)-heptadecenoic acid + CoA
Mass and charge balanced.
Compounds:
- (9Z)-heptadecenoyl-CoA (MNXM1101929; chebi:74308), C38H62N7O17P3S, charge -4, SMILES CCCCCCC/C=C\CCCCCCCC(=O)SCCNC(=O)CCNC(=O)[C@H](O)C(C)(C)COP(=O)([O-])OP(=O)([O-])OC[C@H]1O[C@@H](N2C=NC3=C2N=CN=C3N)[C@H](O)[C@@H]1OP(=O)([O-])[O-]
- H2O (WATER; mnx:WATER), H2O, charge 0, SMILES [H]O[H]
- (9Z)-heptadecenoic acid (MNXM153514; chebi:84328), C17H32O2, charge 0, SMILES CCCCCCC/C=C\CCCCCCCC(=O)O
- CoA (MNXM727276; chebi:57287), C21H32N7O16P3S, charge -4, SMILES CC(C)(COP(=O)([O-])OP(=O)([O-])OC[C@H]1O[C@@H](N2C=NC3=C2N=CN=C3N)[C@H](O)[C@@H]1OP(=O)([O-])[O-])[C@@H](O)C(=O)NCCC(=O)NCCS

The same reaction in each source database:
- BiGG HMR_0246 (Palmitoyl Coenzyme A Hydrolase): Coenzyme A + H+ + 9Z-Heptadecenoic Acid = H2O H2O + 9Z-Heptadecenoyl Coenzyme A
- VMH HMR_0246: Water + 9Z-Heptadecenoyl Coenzyme A => h + Coenzyme A + (Z)-9-Heptadecenoic acid
